Mitogen-activated protein kinase 7 (gene MAPK7, UniProt Q13164, HMDBP01203, locus 17p11.2); also called BMK-1, Big MAP kinase 1, ERK-5, Extracellular signal-regulated kinase 5, MAP kinase 7, MAPK 7

Organism: Homo sapiens
EC: 2.7.11.24
Location: Nucleus; Cytoplasm
General function: Involved in MAP kinase activity
Specific function: Plays a role in various cellular processes such as proliferation, differentiation and cell survival. The upstream activator of MAPK7 is the MAPK kinase MAP2K5. Upon activation, it translocates to the nucleus and phosphorylates various downstream targets including MEF2C. EGF activates MAPK7 through a Ras- independent and MAP2K5-dependent pathway. May have a role in muscle cell differentiation. May be important for endothelial function and maintenance of blood vessel integrity. MAP2K5 and MAPK7 interact specifically with one another and not with MEK1/ERK1 or MEK2/ERK2 pathways
Domains: Pkinase (PF00069)

Associated metabolites
Magnesium; Adenosine triphosphate; ADP

Gene Ontology
Function: binding; protein kinase activity; protein serine/threonine kinase activity; receptor signaling protein serine/threonine kinase activity; map kinase activity; transferase activity; transferase activity, transferring phosphorus-containing groups; kinase activity; nucleoside binding; purine nucleoside binding; adenyl nucleotide binding; adenyl ribonucleotide binding; atp binding; catalytic activity
Process: metabolic process; phosphorus metabolic process; phosphorylation; phosphate metabolic process; cellular metabolic process; protein amino acid phosphorylation

References
PMID 15489334, PMID 18669648, PMID 19369195, PMID 18083107, PMID 17344846, PMID 7646528, PMID 7759517, PMID 15716121, PMID 9384584, PMID 9790194, PMID 11278431